Reaction class: C2x-C8y:*-N1x:C2x+C2y-C8x+C8y; C5x-C8y:*-*:C2x+C5x+O5x-C8x+C8y+O1a; C5x-C8y:*-*:C2x+C5x+O5x-C8x+C8y+O1a; N1a-N1x:*-C8y:C1b-C1x
KEGG reaction class RC02355 (atom-type changes at the reaction centre, the different atoms and the matched atoms)

Substrate-product pairs:
Dopamine quinone / 2-Descarboxy-cyclo-dopa

Reactions:
Dopamine quinone <=> 2-Descarboxy-cyclo-dopa (R08833)

Pathways:
Betalain biosynthesis (rn00965)
